Ortholog: abscisic-aldehyde oxidase
KEGG ortholog K09842
Symbol: AAO3
EC: 1.2.3.14

Reactions catalysed:
* Abscisic aldehyde + H2O + Oxygen <=> Abscisate + Hydrogen peroxide (R06957)

Pathways:
* Carotenoid biosynthesis (map00906)
* Metabolic pathways (map01100)
* Biosynthesis of secondary metabolites (map01110)

Modules:
* Abscisic acid biosynthesis, plants, 9'-cis-neoxanthin/9-cis-violaxanthin => abscisic acid (M00372)

Functional classification:
* Enzymes > 1. Oxidoreductases > 1.2  Acting on the aldehyde or oxo group of donors > 1.2.3  With oxygen as acceptor > 1.2.3.14  abscisic-aldehyde oxidase

Genes in model organisms:
* Arabidopsis thaliana (thale cress): AAO3
* Oryza sativa japonica (Japanese rice): 4342479, 4342930, AO-4

Cross-references:
* GO: 0010293

References:
* Seo M et al. The Arabidopsis aldehyde oxidase 3 (AAO3) gene product catalyzes the final step in abscisic acid biosynthesis in leaves. Proc Natl Acad Sci U S A 97:12908-13 (2000) doi:10.1073/pnas.220426197
* Seo M et al. Comparative studies on the Arabidopsis aldehyde oxidase (AAO) gene family revealed a major role of AAO3 in ABA biosynthesis in seeds. Plant Cell Physiol 45:1694-703 (2004) doi:10.1093/pcp/pch198
